Pathway figure: Enzymatic Metabolism of Flavonoids by Gut Microbiota and Its Impact on Gastrointestinal Cancer
Paper: Enzymatic Metabolism of Flavonoids by Gut Microbiota and Its Impact on Gastrointestinal Cancer. Raghad Khalid AL-Ishaq, et al. Cancers (Basel). 2021 Aug;13(16):3934. PMC8394324, F6

Caption: Schematic illustration of the impact of flavonoids on metastasis and EMT pathway. Red arrows represent the effects of GI cancer on the pathway, while the green arrows illustrate the impact of flavonoids on the pathway. Created with BioRender.com (accessed on 3 August 2021).
